mir139 (ZFIN:ZDB-MIRNAG-081203-26)
Organism: Danio rerio
Type: Gene Ontology causal activity model

Annotated activities:
- dre-mir-139 acts causally upstream of or within blood vessel morphogenesis [mutant phenotype: PMID 28350988]